Regulon: LldR regulon
Organism: Propionibacterium acnes KPA171202
Source: RegPrecise 3
Regulator type: Transcription factor
Size: 5 genes in 2 operons
Method: comparative genomics reconstruction; positions are relative to the first gene's start codon
Biological process: Lactate utilization
Effector: L-lactate
Regulator family: GntR/Others
Regulator locus tag: PPA0165
Regulog: LldR - Frankineae/Propionibacterineae/Pseudonocardiaceae

Regulated operons:
Operon PPA0165
  Site: TTTGGTCCGACCAAT at -272 (score 5.4)
  PPA0165: Lactate-responsive regulator LldR in Actinobacteria, GntR family
Operon lldP-lldE-lldF-lldG
  Site: ATTGGTCGGACCAAA at -77 (score 5.4)
  lldP (PPA0166): L-lactate permease
  lldE (PPA0167): L-lactate dehydrogenase, Fe-S oxidoreductase subunit LldE
  lldF (PPA0168): L-lactate dehydrogenase, Iron-sulfur cluster-binding subunit LldF
  lldG (PPA0169): L-lactate dehydrogenase, subunit LldG
